Data on one enzyme class from the literature (BRENDA) (part 7 of 10)

Liu, Z.L.; Moon, J. A novel NADPH-dependent aldehyde reductase gene from Saccharomyces cerevisiae NRRL Y-12632 involved in the detoxification of aldehyde inhibitors derived from lignocellulosic biomass conversion (2009), Gene, 446, 1-10.
Organisms: Saccharomyces cerevisiae, Saccharomyces cerevisiae NRRL Y-12632
Substrates and products: 4-methoxybenzaldehyde + NADPH + H+ -> 4-methoxybenzyl alcohol + NADP+ [Saccharomyces cerevisiae, Saccharomyces cerevisiae NRRL Y-12632]; 5-(hydroxymethyl)furan-2-carbaldehyde + NADPH + H+ -> (furan-2,5-diyl)dimethanol + NADP+ [Saccharomyces cerevisiae, Saccharomyces cerevisiae NRRL Y-12632]; acetaldehyde + NADPH + H+ -> ethanol + NADP+ [Saccharomyces cerevisiae, Saccharomyces cerevisiae NRRL Y-12632]; benzoic aldehyde + NADPH + H+ -> ? + NADP+ [Saccharomyces cerevisiae]; butyraldehyde + NADPH + H+ -> ? + NADP+ [Saccharomyces cerevisiae]; cinnamic aldehyde + NADPH + H+ -> ? + NADP+ [Saccharomyces cerevisiae]; furan-2-carbaldehyde + NADPH + H+ -> ? + NADP+ [Saccharomyces cerevisiae]; heptanaldehyde + NADPH + H+ -> ? + NADP+ [Saccharomyces cerevisiae]; hexanaldehyde + NADPH + H+ -> ? + NADP+ [Saccharomyces cerevisiae]; the enzyme has a conserved catalytic site at Tyr169-X-X-X-Lys173. An indispensable reduction catalytic triad at Ser131, Tyr169, and Lys173, and an approved cofactor-binding motif at Gly11-X-XGly14-X-X-Ala17 near the N-terminus [Saccharomyces cerevisiae, Saccharomyces cerevisiae NRRL Y-12632]; octanaldehyde + NADPH + H+ -> ? + NADP+ [Saccharomyces cerevisiae]; phenylacetaldehyde + NADPH + H+ -> 2-phenylethanol + NADP+ [Saccharomyces cerevisiae, Saccharomyces cerevisiae NRRL Y-12632]; propionaldehyde + NADPH + H+ -> propanol + NADP+ [Saccharomyces cerevisiae]; trans-2-nonenaldehyde + NADPH + H+ -> ? + NADP+ [Saccharomyces cerevisiae]; valeraldehyde + NADPH + H+ -> ? + NADP+ [Saccharomyces cerevisiae]
Cofactors: NADPH (prefered) [Saccharomyces cerevisiae]
Specific activity: 0.27 µmol/min/mg (with 4-methoxybenzaldehyde as substrate) [Saccharomyces cerevisiae]; 0.58 µmol/min/mg (with 5-(hydroxymethyl)furan-2-carbaldehyde as substrate) [Saccharomyces cerevisiae]; 0.9 µmol/min/mg (with acetaldehyde as substrate) [Saccharomyces cerevisiae]; 0.99 µmol/min/mg (with trans-2-nonenaldehyde as substrate) [Saccharomyces cerevisiae]; 1.28 µmol/min/mg (with cinnamic aldehyde as substrate) [Saccharomyces cerevisiae]; 1.31 µmol/min/mg (with benzoic aldehyde as substrate) [Saccharomyces cerevisiae]; 3.63 µmol/min/mg (with octanaldehyde as substrate) [Saccharomyces cerevisiae]; 3.73 µmol/min/mg (with heptanaldehyde as substrate) [Saccharomyces cerevisiae]; 3.97 µmol/min/mg (with phenylacetaldehyde as substrate) [Saccharomyces cerevisiae]; 4.19 µmol/min/mg (with with furan-2-carbaldehyde as substrate) [Saccharomyces cerevisiae]; 4.99 µmol/min/mg (with valeraldehyde as substrate) [Saccharomyces cerevisiae]; 6.34 µmol/min/mg (with butyraldehyde as substrate) [Saccharomyces cerevisiae]; 6.41 µmol/min/mg (with propionaldehyde as substrate) [Saccharomyces cerevisiae]; 7.67 µmol/min/mg (with hexanaldehyde as substrate) [Saccharomyces cerevisiae]
Molecular weight: 38000 Da (net Y63 protein) [Saccharomyces cerevisiae]; 45000 Da (partially purified protein of the histidineY63 complex) [Saccharomyces cerevisiae]
pH optimum: 7 [Saccharomyces cerevisiae]
pH range: 5-9 [Saccharomyces cerevisiae]
Temperature optimum: 25 °C [Saccharomyces cerevisiae]
Cloning: protein expression of Y63 using GAL promoter of pYes2NT vector in yeast [Saccharomyces cerevisiae]
Purification: overexpressed Y63 protein partially purified by Ni-NTA column chromatography [Saccharomyces cerevisiae]

Vidal, R.; Lopez-Maury, L.; Guerrero, M.G.; Florencio, F.J. Characterization of an alcohol dehydrogenase from the cyanobacterium Synechocystis sp. strain PCC 6803 that responds to environmental stress conditions via the Hik34-Rre1 two-component system (2009), J. Bacteriol., 191, 4383-4391.
Organisms: Synechocystis sp.
Substrates and products: 1-propanol + NADP+ <=> propanal + NADPH + H+ (30 mM Tris-HCl (pH 8.0) in the presence of 0.5 mM NADP+, 21% relative activity with 1 mM or 84% relative activity with 10 mM substrate); 2-methylbutanol + NADP+ <=> 2-methylbutyraldehyde + NADPH + H+ (24% activity with 1 mM 2-methylbutanol, 22% activity with 10 mM 2-methylbutanol); 2-methylbutanol + NADP+ -> ? + NADPH + H+ (30 mM Tris-HCl (pH 8.0) in the presence of 0.5 mM NADP+, 24% relative activity with 1 mM or 22% relative activity with 10 mM substrate); acetaldehyde + NADPH + H+ <=> ethanol + NADP+ (30 mM Tris-HCl (pH 8.0) in the presence of 0.2 mM NADPH, 1% relative activity with 0.1 mM or 23% relative activity with 1 mM substrate); benzaldehyde + NADPH + H+ <=> benzyl alcohol + NADP+ (30 mM Tris-HCl (pH 8.0) in the presence of 0.2 mM NADPH, 30% relative activity with 0.1 mM or 14% relative activity with 1 mM substrate); benzyl alcohol + NADP+ <=> benzaldehyde + NADPH + H+ (30 mM Tris-HCl (pH 8.0) in the presence of 0.5 mM NADP+, 42% relative activity with 1 mM or 79% relative activity with 10 mM substrate); benzyl alcohol + NADP+ <=> benzaldehyde + NADPH + H+ (42% activity with 1 mM benzyl alcohol, 79% activity with 10 mM benzyl alcohol; product: 30% activity with 0.1 mM benzaldehyde, 14% activity with 1 mM benzaldehyde); butanal + NADPH + H+ <=> butanol + NADP+ (30 mM Tris-HCl (pH 8.0) in the presence of 0.2 mM NADPH, 73% relative activity with 0.1 mM or 120% relative activity with 1 mM substrate); butanol + NADP+ <=> butanal + NADPH + H+ (23% activity with 1 mM butanol, 70% activity with 10 mM butanol; product: 73% activity with 0.1 mM butanal, 120% activity with 1 mM butanal); butanol + NADP+ <=> butanal + NADPH + H+ (30 mM Tris-HCl (pH 8.0) in the presence of 0.5 mM NADP+, 23% relative activity with 1 mM or 70% relative activity with 10 mM substrate); cinnamaldehyde + NADPH + H+ <=> cinnamyl alcohol + NADP+ (30 mM Tris-HCl (pH 8.0) in the presence of 0.2 mM NADPH, 61% relative activity with 0.1 mM or 7% relative activity with 1 mM substrate); cinnamyl alcohol + NADP+ <=> cinnamaldehyde + NADPH + H+ (100% activity with 1 mM cinnamyl alcohol, 116% activity with 10 mM hexanol; product: 61% activity with 0.1 mM cinnamaldehyde, 7% activity with 1 mM cinnamaldehyde); cinnamyl alcohol + NADP+ <=> cinnamaldehyde + NADPH + H+ (30 mM Tris-HCl (pH 8.0) in the presence of 0.5 mM NADP+, 100% relative activity with 1 mM or 116% relative activity with 10 mM substrate); decanal + NADPH + H+ <=> decanol + NADP+ (30 mM Tris-HCl (pH 8.0) in the presence of 0.2 mM NADPH, 21% relative activity with 0.1 mM or 22% relative activity with 1 mM substrate); decanol + NADP+ <=> decanal + NADPH + H+ (3% activity with 1 mM decanol, 6% activity with 10 mM decanol; product: 21% activity with 0.1 mM decanal, 22% activity with 1 mM decanal); decanol + NADP+ <=> decanal + NADPH + H+ (30 mM Tris-HCl (pH 8.0) in the presence of 0.5 mM NADP+, 3% relative activity with 1 mM or 6% relative activity with 10 mM substrate); ethanol + NAD+ <=> acetaldehyde + NADH + H+; ethanol + NADP+ <=> acetaldehyde + NADPH + H+ (19% activity with 1 mM ethanol, 91% activity with 10 mM ethanol; product: 1% activity with 0.1 mM acetaldehyde, 23% activity with 1 mM acetaldehyde); ethanol + NADP+ <=> acetaldehyde + NADPH + H+ (30 mM Tris-HCl (pH 8.0) in the presence of 0.5 mM NADP+, 19% relative activity with 1 mM or 91% relative activity with 10 mM substrate); hexanal + NADPH + H+ <=> hexanol + NADP+ (30 mM Tris-HCl (pH 8.0) in the presence of 0.2 mM NADPH, 53% relative activity with 0.1 mM or 100% relative activity with 1 mM substrate); hexanol + NADP+ <=> hexanal + NADPH + H+ (27% activity with 1 mM hexanol, 40% activity with 10 mM hexanol; product: 53% activity with 0.1 mM hexanal, 100% activity with 1 mM hexanal); hexanol + NADP+ <=> hexanal + NADPH + H+ (30 mM Tris-HCl (pH 8.0) in the presence of 0.5 mM NADP+, 27% relative activity with 1 mM or 40% relative activity with 10 mM substrate); no activity with acetone, 3-pentanone, D-glucose, and 3-pentanol
Substrates and products: octanal + NADPH + H+ <=> octanol + NADP+ (30 mM Tris-HCl (pH 8.0) in the presence of 0.2 mM NADPH, 42% relative activity with 0.1 mM or 80% relative activity with 1 mM substrate); octanol + NADP+ <=> octanal + NADPH + H+ (30 mM Tris-HCl (pH 8.0) in the presence of 0.5 mM NADP+, 8% relative activity with 1 mM or 17% relative activity with 10 mM substrate); octanol + NADP+ <=> octanal + NADPH + H+ (8% activity with 1 mM octanol, 17% activity with 10 mM octanol; product: 42% activity with 0.1 mM octanal, 80% activity with 1 mM octanal); pentanal + NADPH + H+ <=> pentanol + NADP+ (30 mM Tris-HCl (pH 8.0) in the presence of 0.2 mM NADPH, 100% relative activity with 0.1 mM or 107% relative activity with 1 mM substrate); pentanol + NADP+ <=> pentanal + NADPH + H+ (30 mM Tris-HCl (pH 8.0) in the presence of 0.5 mM NADP+, 31% relative activity with 1 mM or 52% relative activity with 10 mM substrate); pentanol + NADP+ <=> pentanal + NADPH + H+ (31% activity with 1 mM pentanol, 52% activity with 10 mM pentanol; product: 100% activity with 0.1 mM pentanal, 107% activity with 1 mM pentanal); phenylethanol + NADP+ -> ? + NADPH + H+ (30 mM Tris-HCl (pH 8.0) in the presence of 0.5 mM NADP+, 15% relative activity with 1 mM or 24% relative activity with 10 mM substrate); phenylethanol + NADP+ <=> phenylacetaldehyde + NADPH + H+ (15% activity with 1 mM phenylethanol, 24% activity with 10 mM phenylethanol); propanal + NADPH + H+ <=> 1-propanol + NADP+ (30 mM Tris-HCl (pH 8.0) in the presence of 0.2 mM NADPH, 26% relative activity with 0.1 mM or 87% relative activity with 1 mM substrate); propanol + NADP+ <=> propanal + NADPH + H+ (21% activity with 1 mM propanol, 84% activity with 10 mM propanol; product: 26% activity with 0.1 mM propanal, 87% activity with 1 mM propanal)
Cofactors: NAD+; NADH; NADH (the enzyme can use both NADPH and NADH as electron donors, although NADPH is preferred to NADH); NADP+ (affinity for NADP+ is higher than that for NAD+ as an alcohol oxidant); NADPH (NADPH is preferred to NADH as the reductant for aldehydes); NADPH (the enzyme can use both NADPH and NADH as electron donors, although NADPH is preferred to NADH)
Metals and ions: Co2+; Zn2+; Zn2+ (contains zinc)
Activators (+): expression of AdhA is enhanced upon the exposure of cells to different environmental stresses, e.g., hyperosmotic stress (0.5 M sorbitol), salt stress (0.5 M NaCl) or increase in the ambient temperature (45°C). Neither high-light treatment nor oxidative stress (1 mM H2O2) has an influence on the transcription of the adhA gene. Benzyl alcohol also induces adhA gene expression. The induction of the expression of the adhA gene is dependent on the Hik34-Rre1 two-component system. The response regulator Rre1 binds to the promoter region of the adhA gene; the induction of the expression of the adhA gene is dependent on the Hik34-Rre1 two-component system in response to stress conditions
KM: 0.017 mM for cinnamaldehyde; 0.017 mM for cinnamaldehyde (in 30 mM Tris-HCl (pH 8.0)); 0.025 mM for NADPH; 0.025 mM for NADPH (in 30 mM Tris-HCl (pH 8.0)); 0.05 mM for NADP+; 0.05 mM for NADP+ (in 30 mM Tris-HCl (pH 8.0)); 0.075 mM for pentanal; 0.075 mM for pentanal (in 30 mM Tris-HCl (pH 8.0)); 0.11 mM for Butanal; 0.11 mM for Butanal (in 30 mM Tris-HCl (pH 8.0)); 0.27 mM for cinnamyl alcohol; 0.27 mM for cinnamyl alcohol (in 30 mM Tris-HCl (pH 8.0)); 0.51 mM for acetaldehyde; 0.51 mM for acetaldehyde (in 30 mM Tris-HCl (pH 8.0)); 1.31 mM for NADH; 1.31 mM for NADH (in 30 mM Tris-HCl (pH 8.0)); 1.54 mM for Pentanol; 1.54 mM for Pentanol (in 30 mM Tris-HCl (pH 8.0)); 3.28 mM for butanol; 3.28 mM for butanol (in 30 mM Tris-HCl (pH 8.0)); 9.7 mM for NAD+; 9.7 mM for NAD+ (in 30 mM Tris-HCl (pH 8.0)); 18.8 mM for ethanol; 18.8 mM for ethanol (in 30 mM Tris-HCl (pH 8.0))
kcat: 13.15 s-1 for Pentanol; 13.15 s-1 for Pentanol (in 30 mM Tris-HCl (pH 8.0)); 17.05 s-1 for butanol; 17.05 s-1 for butanol (in 30 mM Tris-HCl (pH 8.0)); 27.35 s-1 for ethanol; 27.35 s-1 for ethanol (in 30 mM Tris-HCl (pH 8.0)); 60.78 s-1 for cinnamyl alcohol; 60.78 s-1 for cinnamyl alcohol (in 30 mM Tris-HCl (pH 8.0)); 107.9 s-1 for cinnamaldehyde; 107.9 s-1 for cinnamaldehyde (in 30 mM Tris-HCl (pH 8.0)); 156 s-1 for Butanal; 156.6 s-1 for Butanal (in 30 mM Tris-HCl (pH 8.0)); 157.6 s-1 for acetaldehyde; 157.6 s-1 for acetaldehyde (in 30 mM Tris-HCl (pH 8.0)); 159 s-1 for pentanal; 159.1 s-1 for pentanal (in 30 mM Tris-HCl (pH 8.0))
Localisation: cytosol
Variants: adhA disruption mutant shows no differences in responses to heat shock, salt, or hyperosmotic stress as compared to the wild-type. The adhA mutant strain is unable to grow heterotrophically (added glucose) in darkness, contrary to the wild-type strain
Subunits: homotetramer (4 * 36700, estimated by SDS-PAGE); tetramer (3 * 36700, SDS-PAGE)
Molecular weight: 36700 Da (3 * 36700, SDS-PAGE); 36700 Da (4 * 36700, estimated by SDS-PAGE); 140000 Da (gel filtration); 140000 Da (SDS-PAGE)
Cloning: expressed in Escherichia coli BL21(DE3) cells; into the pET-28a(+) vector, plasmid pETAdhA expressed in Escherichia coli BL21(DE3)
Purification: by anion-exchange chromatography followed by affinity chromatography on Ni-NTA; DEAE-cellulose resin column chromatography, Ni-NTA column chromatography, and Superose 6 gel filtration

Breicha, K.; Mueller, M.; Hummel, W.; Niefind, K. Crystallization and preliminary crystallographic analysis of Gre2p, an NADP(+)-dependent alcohol dehydrogenase from Saccharomyces cerevisiae (2010), Acta Crystallogr. Sect. F, 66, 838-841.
Organisms: Saccharomyces cerevisiae
Crystal structure: in complex with NADP+, to 3.2 A resolution. Crystals belong to space group P21
Cloning: expression in Escherichia coli

Carbone, V.; Giglio, M.; Chung, R.; Huyton, T.; Adams, J.; Maccari, R.; Ottana, R.; Hara, A.; El-Kabbani, O. Structure of aldehyde reductase in ternary complex with a 5-arylidene-2,4-thiazolidinedione aldose reductase inhibitor (2010), Eur. J. Med. Chem., 45, 1140-1145.
Organisms: Sus scrofa
Natural substrates and products: DL-glyceraldehyde + NADPH + H+ -> DL-glycerol + NADP+
Inhibitors (-): enzyme active site interactions with the 3-carboxymethoxy-4-methoxy-phenyl moiety of the inhibitor, binding structure, overview; [5-(3-carboxymethoxy-4-methoxybenzylidene)-2,4-dioxothiazolidin-3-yl]acetic acid (crystallization data. The rotameric state of the conserved residue Trp220 in aldehyde reductase ALR1, i.e Trp 219 in aldose reductase ALR2, is important in forming a pi-stacking interaction with the inhibitor in aldose reductase and contributes to the difference in the binding of the inhibitor to the enzymes; i.e. CMD, a potent inhibitor of ALR2, but not for ALR1. For binding to ALR1, the partially disordered inhibitor forms a tight network of hydrogen bonds with the active site residues Tyr50 and His113 and NADPH, structure molecular modelling, overview. The non-conserved C-terminal residue Leu300 in ALR2, which is Pro301 in ALR1, contributes to inhibitor selectivity); [5-(3-hydroxy-4-methoxybenzylidene)-2,4-dioxothiazolidin-3-yl]acetic acid (i.e. HMD, modelling of inhibitor-enzyme active site complex)
IC50: 0.0054 mM for [5-(3-carboxymethoxy-4-methoxybenzylidene)-2,4-dioxothiazolidin-3-yl]acetic acid (25°C, pH 6.7); 0.0054 mM for [5-(3-carboxymethoxy-4-methoxybenzylidene)-2,4-dioxothiazolidin-3-yl]acetic acid (ALR1, pH not specified in the publication, temperature not specified in the publication); 0.037 mM for [5-(3-hydroxy-4-methoxybenzylidene)-2,4-dioxothiazolidin-3-yl]acetic acid (25°C, pH 6.7); 0.037 mM for [5-(3-hydroxy-4-methoxybenzylidene)-2,4-dioxothiazolidin-3-yl]acetic acid (ALR1, pH not specified in the publication, temperature not specified in the publication)
Source tissue: kidney
Crystal structure: in ternary complex with NADPH and a 5-arylidene-2,4-thiazolidinedione aldose reductase inhibitor, [5-(3-carboxymethoxy-4-methoxybenzylidene)-2,4-dioxothiazolidin-3-yl]acetic acid to 1.99 A resolution. The partially disordered inhibitor forms a tight network of hydrogen bonds with the active site residues Tyr50 and His113 and coenzyme. pi-Stacking interactions with several conserved active site tryptophan residues and hydrogen-bonding interactions with the non-conserved C-terminal residue Pro301 in aldehyde reductase ALR1 contribute to inhibitor selectivity. In particular for the potent inhibitor [5-(3-carboxymethoxy-4-methoxybenzylidene)-2,4-dioxothiazolidin-3-yl]acetic acid, the rotameric state of the conserved residue Trp220 in ALR1, i.e Trp 219 in aldose reductase, is important in forming a pi-stacking interaction with the inhibitor in aldose reductase and contributes to the difference in the binding of the inhibitor to the enzymes; purified aldehyde reductase, ALR1, in ternary complex with NADPH and [5-(3-carboxymethoxy-4-methoxybenzylidene)-2,4-dioxothiazolidin-3-yl]acetic acid, hanging drop method, 17-18 mg/ml protein in 5 mM Tris-HCl, pH 6.5, containing 5 mM 2-mercaptoethanol, mixed with NADPH and inhibitor in a 1:20:3molar ratio, the reservoir solution contains 2.0 M ammonium sulfate, and 0.1 M Tris-HCl buffer, pH 8.5, 10 days, X-ray diffraction structure determination and analysis at 1.99 A resolution

Liu, X.; Dong, Y.; Zhang, J.; Zhang, A.; Wang, L.; Feng, L. Two novel metal-independent long-chain alkyl alcohol dehydrogenases from Geobacillus thermodenitrificans NG80-2 (2009), Microbiology, 155, 2078-2085.
Organisms: Geobacillus thermodenitrificans, Geobacillus thermodenitrificans NG80-2
Substrates and products: 1,3-propanediol + 2 NADP+ + H2O <=> propanedial + 2 NADPH + 2 H+ [Geobacillus thermodenitrificans]; acetaldehyde + NADPH + H+ <=> ethanol + NADP+ [Geobacillus thermodenitrificans]; acetone + NADP+ <=> propan-2-ol + NADPH + H+ [Geobacillus thermodenitrificans]; butan-1-ol + NADP+ <=> butanal + NADPH + H+ [Geobacillus thermodenitrificans]; decan-1-ol + NADP+ <=> decanal + NADPH + H+ [Geobacillus thermodenitrificans]; decanal + NADP+ <=> decan-1-ol + NADPH + H+ [Geobacillus thermodenitrificans]; dodecan-1-ol + NADP+ <=> dodecanal + NADPH + H+ [Geobacillus thermodenitrificans]; dodecanal + NADP+ <=> dodecan-1-ol + NADPH + H+ [Geobacillus thermodenitrificans]; eicosan-1-ol + NADP+ <=> n-eicosanal + NADPH + H+ [Geobacillus thermodenitrificans]; ethanol + NADP+ <=> acetaldehyde + NADPH + H+ (ethanol is the best substrate) [Geobacillus thermodenitrificans]; formaldehyde + NADPH + H+ <=> methanol + NADP+ [Geobacillus thermodenitrificans]; glycerol + NADP+ <=> dihydroxyacetone + NADPH + H+ [Geobacillus thermodenitrificans]; hexadecan-1-ol + NADP+ <=> hexadecanal + NADPH + H+ [Geobacillus thermodenitrificans]; hexan-1-ol + NADP+ <=> hexanal + NADPH + H+ [Geobacillus thermodenitrificans]; isoamylalcohol + NADP+ <=> 3-methylbutanal + NADPH + H+ [Geobacillus thermodenitrificans]; isopropanol + NADP+ <=> propan-2-one + NADPH + H+ [Geobacillus thermodenitrificans]; methanol + NAD+ <=> formaldehyde + NADH + H+ [Geobacillus thermodenitrificans]; octacosan-1-ol + NADP+ <=> octacosanal + NADPH + H+ [Geobacillus thermodenitrificans]; octadecan-1-ol + NADP+ <=> octadecanal + NADPH + H+ [Geobacillus thermodenitrificans]; octan-1-ol + NADP+ <=> octanal + NADPH + H+ [Geobacillus thermodenitrificans]; octanal + NADP+ <=> octan-1-ol + NADPH + H+ [Geobacillus thermodenitrificans]; tetracosan-1-ol + NADP+ <=> tetracosanal + NADPH + H+ [Geobacillus thermodenitrificans]; tetradecan-1-ol + NADP+ <=> tetradecanal + NADPH + H+ [Geobacillus thermodenitrificans]; triacontan-1-ol + NADP+ <=> triacontanal + NADPH + H+ [Geobacillus thermodenitrificans]
Cofactors: NAD+ (NADP+ is about 4fold preferred over NADP+) [Geobacillus thermodenitrificans]; NADP+ (NADP+ is about 4fold preferred over NADP+) [Geobacillus thermodenitrificans]; NADPH [Geobacillus thermodenitrificans]
Metals and ions: Fe2+ (1 mM, 168.9% of initial activity) [Geobacillus thermodenitrificans]; purified enzyme does not contain a significant amount of Fe, Ca, Co, Cu, Mg, Mn or Zn [Geobacillus thermodenitrificans]; Na+ (1 mM, 103.8% of initial activity) [Geobacillus thermodenitrificans]
Activators (+): EDTA (1 mM, 109.1% of initial activity) [Geobacillus thermodenitrificans]
Inhibitors (-): Al3+ (1 mM, 14.7% of initial activity) [Geobacillus thermodenitrificans]; Ca2+ (1 mM, 0% of initial activity) [Geobacillus thermodenitrificans]; Co2+ (1 mM, 68.7% of initial activity) [Geobacillus thermodenitrificans]; Cu2+ (1 mM, 14.0% of initial activity) [Geobacillus thermodenitrificans]; K+ (1 mM, 82.3% of initial activity) [Geobacillus thermodenitrificans]; Mg2+ (1 mM, 0.3% of initial activity) [Geobacillus thermodenitrificans]; Mn2+ (1 mM, 23.4% of initial activity) [Geobacillus thermodenitrificans]; Ni2+ (1 mM, 18.2% of initial activity) [Geobacillus thermodenitrificans]; SDS (1 mM,0% of initial activity) [Geobacillus thermodenitrificans]; Zn2+ (1 mM, 14.1% of initial activity) [Geobacillus thermodenitrificans]
KM: 0.84 mM for NADH (cosubstrate octanal, pH 8, 60°C) [Geobacillus thermodenitrificans]; 1.15 mM for octanal (pH 8, 60°C) [Geobacillus thermodenitrificans]; 1.44 mM for NAD+ (cosubstrate octan-1-ol, pH 8, 60°C) [Geobacillus thermodenitrificans]; 2.25 mM for acetaldehyde (pH 8, 60°C) [Geobacillus thermodenitrificans]; 2.4 mM for NADP+ (cosubstrate octan-1-ol, pH 8, 60°C) [Geobacillus thermodenitrificans]; 3.88 mM for octan-1-ol (pH 8, 60°C) [Geobacillus thermodenitrificans]; 37.6 mM for ethanol (pH 8, 60°C) [Geobacillus thermodenitrificans]
kcat: 38.5 s-1 for NAD+ (cosubstrate octan-1-ol, pH 8, 60°C) [Geobacillus thermodenitrificans]; 136.2 s-1 for ethanol (pH 8, 60°C) [Geobacillus thermodenitrificans]; 138.1 s-1 for acetaldehyde (pH 8, 60°C) [Geobacillus thermodenitrificans]; 260.7 s-1 for octan-1-ol (pH 8, 60°C) [Geobacillus thermodenitrificans]; 283.1 s-1 for NADP+ (cosubstrate octan-1-ol, pH 8, 60°C) [Geobacillus thermodenitrificans]; 518.4 s-1 for octanal (pH 8, 60°C) [Geobacillus thermodenitrificans]; 4808.2 s-1 for NADH (cosubstrate octanal, pH 8, 60°C) [Geobacillus thermodenitrificans]
Specific activity: 363.6 µmol/min/mg (substrate octan-1-ol, cosubstrate NADP+, pH 8, 60°C) [Geobacillus thermodenitrificans]
Subunits: dimer (2 * 45000, SDS-PAGE, 2 * 42804, calculated from sequence) [Geobacillus thermodenitrificans]
Molecular weight: 90000 Da (PAGE) [Geobacillus thermodenitrificans]
pH optimum: 8 [Geobacillus thermodenitrificans]
pH range: 6-9 [Geobacillus thermodenitrificans]
Temperature optimum: 60 °C [Geobacillus thermodenitrificans]
Temperature range: 50-65 °C [Geobacillus thermodenitrificans]
Thermal stability: 60 °C (14 h, more than 50% of initial activity) [Geobacillus thermodenitrificans]
Cloning: expression in Escherichia coli [Geobacillus thermodenitrificans]
Purification: recombinant enzyme, purification by nickel ion affinity chromatography [Geobacillus thermodenitrificans]
kcat/KM Value [1/(mM*s)]: 3.62 (pH 8, 60°C) [Geobacillus thermodenitrificans]; 26.7 (cosubstrate octan-1-ol, pH 8, 60°C) [Geobacillus thermodenitrificans]; 61.4 (pH 8, 60°C) [Geobacillus thermodenitrificans]; 67.2 (pH 8, 60°C) [Geobacillus thermodenitrificans]; 119.9 (cosubstrate octan-1-ol, pH 8, 60°C) [Geobacillus thermodenitrificans]; 450.8 (pH 8, 60°C) [Geobacillus thermodenitrificans]; 5724 (cosubstrate octanal, pH 8, 60°C) [Geobacillus thermodenitrificans]

Bezsudnova, E.Y.; Boyko, K.M.; Polyakov, K.M.; Dorovatovskiy, P.V.; Stekhanova, T.N.; Gumerov, V.M.; Ravin, N.V.; Skryabin, K.G.; Kovalchuk, M.V.; Popov, V.O. Structural insight into the molecular basis of polyextremophilicity of short-chain alcohol dehydrogenase from the hyperthermophilic archaeon Thermococcus sibiricus (2012), Biochimie, 94, 2628-2638.
Organisms: Thermococcus sibiricus, Thermococcus sibiricus MM 739
Subunits: tetramer (tetrameric structure both in the crystals and in solution with an intersubunit disulfide bond) [Thermococcus sibiricus]
Thermal stability: 100 °C (half-life: 1 h) [Thermococcus sibiricus]
Stability: tolerance to high salt concentrations, up to 4 M [Thermococcus sibiricus]
Crystal structure: crystal structure of the enzyme in a binary complex with 5-hydroxy-NADP at 1.68 A resolution [Thermococcus sibiricus]

van der Oost, J.; Voorhorst, W.G.; Kengen, S.W.; Geerling, A.C.; Wittenhorst, V.; Gueguen, Y.; de Vos, W.M. Genetic and biochemical characterization of a short-chain alcohol dehydrogenase from the hyperthermophilic archaeon Pyrococcus furiosus (2001), Eur. J. Biochem., 268, 3062-3068.
Organisms: Pyrococcus furiosus
Substrates and products: (R)-2-butanol + NADP+ -> 2-butanone + NADPH + H+ (the enzyme shows a slight preference for the (S)-2-butanol over (R)-2-butanol); (S)-2-butanol + NADP+ -> 2-butanone + NADPH + H+ (the enzyme shows a slight preference for the (S)-2-butanol over (R)-2-butanol); 2-pentanol + NADP+ <=> 2-pentanone + NADPH + H+ (maximal activity in oxidative reaction); 2-propanol + NADP+ -> acetone + NADPH + H+; a broad range of primary alcohols could be oxidized by AdhA and includes substrates with 2-10 carbon atoms. It shows activity towards a broad range of secondary alcohols that on average are oxidized faster than the primary alcohols. Alcohols with a second or a third hydroxyl group are converted less efficiently; pyruvaldehyde + NADPH + H+ <=> lactaldehyde + NADP+ (maximal activity in reductive reaction)
Cofactors: NADP+; NADPH
KM: 0.08 mM for NADPH (pH 7.0, 70°C); 0.08 mM for NADP+ (pH 10.0, 70°C); 3.3 mM for Pyruvaldehyde (pH 7.0, 70°C); 60.8 mM for 2-Pentanol (pH 10.0, 70°C)
kcat/KM: 0.3 mM-1 s-1 for 2-Pentanol (pH 10.0, 70°C); 4.2 mM-1 s-1 for Pyruvaldehyde (pH 7.0, 70°C)
Subunits: dimer (2 * 26000, SDS-PAGE); dimer (2 * 25962, calculated from sequence)
Molecular weight: 25962 Da (2 * 25962, calculated from sequence); 26000 Da (2 * 26000, SDS-PAGE); 50000-55000 Da (gel filtration)
pH optimum: 7.5 (aldehyde reduction); 10-11 (alcohol oxidation)
pH range: 6.7-9 (pH 6.7: about 80% of maximal activity, pH 9.0: about 80% of maximal activity)
Temperature optimum: 70 °C (assay at); 90 °C
Thermal stability: 80 °C (half-life: 150 h); 90 °C (half-life: 22.5 h); 100 °C (half-life: 25 min); 103 °C (melting temperature is 102.7°C)
Storage: 4°C, several months, stable
Cloning: expressed in Escherichia coli

Alsafadi, D.; Paradisi, F. Effect of organic solvents on the activity and stability of halophilic alcohol dehydrogenase (ADH2) from Haloferax volcanii (2013), Extremophiles, 17, 115-122.
Organisms: Haloferax volcanii
Natural substrates and products: ethanol + NADP+ <=> acetaldehyde + NADPH + H+
Cofactors: NADP+; NADPH
Metals and ions: KCl (high concentration of salt, essential to maintain the enzymatic activity and structural integrity of the halophilic enzyme under standard conditions may be partially replaced by DMSO and MeOH)
pH optimum: 10 (oxidative reaction)
Temperature optimum: 50 °C (assay at)
Stability: high concentration of salt, essential to maintain the enzymatic activity and structural integrity of the halophilic enzyme under standard conditions may be partially replaced by DMSO and MeOH
Organic solvents: acetonitrile (62% remaining activity at 10% after 72 h at 5°C, 34% at 5°C, rapid inactivation at 50°C and 30%); DMSO (78% remaining activity at 30% after 72 h at 5°C, inactivation within 24 h at 50°C and 30%); Methanol (at 5°C and 50°C, 38% remaining activity at 30%, 67% at 10%, and 70% at 5% after 72 h, inactivation within 24 h at 50°C and 30%); longterm effects of organic solvents at 5°C and 50°C, overview. High concentration of salt, essential to maintain the enzymatic activity and structural integrity of the halophilic enzyme under standard conditions may be partially replaced by DMSO and MeOH. Presence of organic solvents does not induce gross changes in substrate specificity; tetrahydrofuran (at 5°C, 32% activity remaining after 24 h, 7% after 72 h at 5% THF, 12% remaining activity at 10% THF after 24 h, inactivation within 72 h at 10% THF, and within 24 h at 30%THF)

Ma, K.; Adams, M.W. An unusual oxygen-sensitive, iron- and zinc-containing alcohol dehydrogenase from the hyperthermophilic archaeon Pyrococcus furiosus (1999), J. Bacteriol., 181, 1163-1170.
Organisms: Pyrococcus furiosus
Natural substrates and products: acetaldehyde + NADPH + H+ -> ethanol + NADP+ (the proposed physiological role of NADP-dependent alcohol dehydrogenase in Pyrococcus furiosus is to both dispose of excess reducing equivalents and to detoxify the aldehydes produced by the fermentative pathways)
Substrates and products: 1-butanol + NADP+ <=> butanal + NADPH + H+ (169% of the activity compared to ethanol); 1-heptanol + NADP+ <=> heptanal + NADPH + H+ (86% of the activity compared to ethanol); 1-hexanol + NADP+ <=> hexanal + NADPH + H+ (95% of the activity compared to ethanol); 1-octanol + NADP+ <=> octanal + NADPH + H+ (57% of the activity compared to ethanol); 1-pentanol + NADP+ <=> pentanal + NADPH + H+ (172% of the activity compared to ethanol); 1-propanol + NADP+ <=> propanal + NADPH + H+ (156% of the activity compared to ethanol); 2-phenylethanol + NADP+ <=> phenylacetaldehyde + NADPH + H+ (76% of the activity compared to ethanol); acetaldehyde + NADPH + H+ <=> ethanol + NADP+; ethanol + NAD+ <=> acetaldehyde + NADH + H+ (kcat/Km for NAD+ is 1900fold lower compared to NADP+); ethanol + NADP+ <=> acetaldehyde + NADPH + H+ (kcat/Km for NAD+ is 1900fold lower compared to NADP+); isobutanol + NADP+ <=> isobutanal + NADPH + H+ (122% of the activity compared to ethanol); methylglyoxal + NADPH -> ? (27% of the activity compared to ethanol); no activity with methanol, 2-propanol, glycerol, D-sorbitol
Cofactors: NADP+ (kcat/Km for NAD+ is 1900fold lower compared to NADP+); NADPH
Metals and ions: Fe2+ (contains 1 gatom iron per subunit. The iron is present as a low-spin Fe(II)); Zinc (contains 1 gatom per subunit)
KM: 0.071 mM for NADPH (80°C, pH not specified in the publication); 0.071 mM for NADP+ (80°C, pH not specified in the publication); 0.091 mM for phenylacetaldehyde (80°C, pH not specified in the publication); 0.17 mM for acetaldehyde (80°C, pH not specified in the publication); 0.2 mM for methylglyoxal (80°C, pH not specified in the publication); 20 mM for NAD+ (80°C, pH not specified in the publication); 29.4 mM for ethanol (80°C, pH not specified in the publication)
kcat: 2.4 s-1 for NAD+ (80°C, pH not specified in the publication); 3.7 s-1 for methylglyoxal (80°C, pH not specified in the publication); 5.5 s-1 for acetaldehyde (80°C, pH not specified in the publication); 6.3 s-1 for NADPH (80°C, pH not specified in the publication); 10.4 s-1 for phenylacetaldehyde (80°C, pH not specified in the publication); 15.8 s-1 for NADP+ (80°C, pH not specified in the publication); 19.2 s-1 for ethanol (80°C, pH not specified in the publication)
kcat/KM: 0.0028 mM-1 s-1 for acetaldehyde (80°C, pH not specified in the publication); 0.12 mM-1 s-1 for NAD+ (80°C, pH not specified in the publication); 0.65 mM-1 s-1 for ethanol (80°C, pH not specified in the publication); 18.5 mM-1 s-1 for methylglyoxal (80°C, pH not specified in the publication); 93 mM-1 s-1 for NADPH (80°C, pH not specified in the publication); 114 mM-1 s-1 for phenylacetaldehyde (80°C, pH not specified in the publication); 223 mM-1 s-1 for NADP+ (80°C, pH not specified in the publication)
Specific activity: 72.3 µmol/min/mg (80°C, pH not specified in the publication)
Function: physiological function (the proposed physiological role of NADP-dependent alcohol dehydrogenase in Pyrococcus furiosus is to both dispose of excess reducing equivalents and to detoxify the aldehydes produced by the fermentative pathways)
Localisation: cytoplasm
Subunits: homohexamer (6 * 48000, SDS-PAGE); homohexamer (6 * 44840, mass spectrometric analysis)
Molecular weight: 44840 Da (6 * 44840, mass spectrometric analysis); 48000 Da (6 * 48000, SDS-PAGE); 270000 Da (gel filtration)
pH optimum: 9.4-10.2 (80°C, optimal pH for ethanol oxidation)
Temperature optimum: 90 °C (above)
Thermal stability: 23 °C (anaerobic conditions, 24 h, stable); 85 °C (anaerobic conditions, half-life: 160 h); 95 °C (anaerobic conditions, half-life: 7 h)
Oxidation stability: oxygen sensitive, half-life in air is about 1 h at 23°C. It is stable under anaerobic conditions even at high temperature, with half-lives at 85 and 95°C of 160 and 7 h, respectively

Enzyme: EC 1.1.1.2: alcohol dehydrogenase (NADP+).
Liu 2009a, Protein: This UniProt-ID has been deleted; NRRL Y-12632 [Saccharomyces cerevisiae, Saccharomyces cerevisiae NRRL Y-12632]
Liu 2009a, Names used: NADPH-dependent aldehyde reductase [Saccharomyces cerevisiae]; Y63 protein [Saccharomyces cerevisiae]
Vidal 2009, Protein: strain PCC 6803
Vidal 2009, Names used: AdhA
Breicha 2010, Names used: Gre2p
Carbone 2010, Protein: AKR1A1 (P50578)
Carbone 2010, Names used: aldehyde reductase; ALR1
Liu 2009b, Protein: adh2 (A4ISB9) (cf. EC 1.1.1.192) [Geobacillus thermodenitrificans, Geobacillus thermodenitrificans NG80-2]
Liu 2009b, Names used: ADH2 [Geobacillus thermodenitrificans]
Bezsudnova 2012, Protein: TSIB_0319 (C6A190) [Thermococcus sibiricus, Thermococcus sibiricus MM 739]
Bezsudnova 2012, Names used: short-chain dehydrogenase/reductase [Thermococcus sibiricus]; TsAdh319 [Thermococcus sibiricus]
van der Oost 2001, Protein: adhA (O73949)
van der Oost 2001, Names used: AdhA; short-chain ADH; short-chain alcohol dehydrogenase
Alsafadi 2013, Names used: ADH2